AHNAK: innate immunity interactions
Curated in InnateDB. Organism: Homo sapiens.

ISG15 physically interacts with AHNAK (physical interaction). coimmunoprecipitation, epithelial cell, cervical cancer cell line, PMID 16009940